Protoporphyrin-IX biosynthesis in Francisella tularensis subsp. holarctica (strain LVS)

Class: Porphyrin-containing compound metabolism

Sub-pathway: 5-aminolevulinate from L-glutamyl-tRNA(Glu)
Step 1 of 2: Glutamyl-tRNA reductase, gene hemA (FTL_1722), UniProt Q2A1P9, EC 1.2.1.70
  (S)-4-amino-5-oxopentanoate + tRNA(Glu) + NADP(+) = L-glutamyl-tRNA(Glu) + NADPH + H(+) [RHEA:12344]
  Evidence for the pathway: by sequence model
Step 2 of 2: Glutamate-1-semialdehyde 2,1-aminomutase, gene hemL (FTL_1283), UniProt Q2A2U8, EC 5.4.3.8
  (S)-4-amino-5-oxopentanoate = 5-aminolevulinate [RHEA:14265]
  Cofactors: pyridoxal 5'-phosphate
  Location: Cytoplasm
  Evidence for the pathway: by sequence model

Sub-pathway: coproporphyrinogen-III from 5-aminolevulinate
Step 2 of 4: Porphobilinogen deaminase, gene hemC (FTL_0140), UniProt Q2A5R3, EC 2.5.1.61
  4 porphobilinogen + H2O = hydroxymethylbilane + 4 NH4(+) [RHEA:13185]
  Cofactors: dipyrromethane
  Function: Tetrapolymerization of the monopyrrole PBG into the hydroxymethylbilane pre-uroporphyrinogen in several discrete steps.
  Evidence for the pathway: by sequence model
Step 4 of 4: Uroporphyrinogen decarboxylase, gene hemE (FTL_1812), UniProt Q2A1G5, EC 4.1.1.37
  uroporphyrinogen III + 4 H(+) = coproporphyrinogen III + 4 CO2 [RHEA:19865]
  Location: Cytoplasm
  Evidence for the pathway: by sequence model

Sub-pathway: protoporphyrinogen-IX from coproporphyrinogen-III (O2 route)
Step 1 of 1: Oxygen-dependent coproporphyrinogen-III oxidase, gene hemF (FTL_1022), UniProt Q2A3H9, EC 1.3.3.3
  coproporphyrinogen III + O2 + 2 H(+) = protoporphyrinogen IX + 2 CO2 + 2 H2O [RHEA:18257]
  Cofactors: a divalent metal cation
  Location: Cytoplasm
  Function: Involved in the heme biosynthesis. Catalyzes the aerobic oxidative decarboxylation of propionate groups of rings A and B of coproporphyrinogen-III to yield the vinyl groups in protoporphyrinogen-IX.
  Evidence for the pathway: by sequence model
